SSR2 (Homo sapiens): relations recorded in Comparative Toxicogenomics Database

SSR2 is affected by 17beta-hydroxy-5alpha-androstan-3-one [PMID 29581250]; CD437 [PMID 12958071]; Mercury [PMID 16823088]; acrolein [PMID 32699268]; alpha-pinene [PMID 32699268]; benzo[a]pyrene [PMID 27901495]; benzo[e]pyrene [PMID 30157460]; bisphenol A [PMID 21786754, 22576693, 29275510, 30903817, 31601247, 32145629]; cyclosporin A [PMID 20106945, 21632981, 25562108, 27989131]; diazinon [PMID 22964155]; disodium selenite [PMID 18175754]; diuron [PMID 35967413]; methapyrilene [PMID 30157460]; ozone [PMID 32699268, 35430440]; perfluorononanoic acid [PMID 25812627]; perfluorooctane-1-sulfonic acid [PMID 25812627]; perfluorooctanoic acid [PMID 25812627]; sertraline [PMID 24865413]; volatile organic compound [PMID 32699268].